Pathway: phospholipid metabolism
Organism: Legionella pneumophila (strain Corby)

Class: Lipid metabolism

Member: Phosphate acyltransferase, gene plsX (LPC_0808), UniProt A5IBN4, EC 2.3.1.274
  a fatty acyl-[ACP] + phosphate = an acyl phosphate + holo-[ACP] [RHEA:42292]
  Location: Cytoplasm
  Function: Catalyzes the reversible formation of acyl-phosphate (acyl-PO(4)) from acyl-[acyl-carrier-protein] (acyl-ACP). This enzyme utilizes acyl-ACP as fatty acyl donor, but not acyl-CoA.
  Evidence for the pathway: by sequence model
Member: Glycerol-3-phosphate acyltransferase, gene plsY (LPC_1825), UniProt A5IEF8, EC 2.3.1.275
  an acyl phosphate + sn-glycerol 3-phosphate = a 1-acyl-sn-glycero-3-phosphate + phosphate [RHEA:34075]
  Location: Cell inner membrane; Multi-pass membrane protein
  Evidence for the pathway: by sequence model
